SOS1: pathway-derived functional interactions
Reactome functional interaction network. Organism: Homo sapiens.

SOS1 acts on [activation, catalysis, same complex, shared input] RAC1.
SOS1 acts on [activation, catalysis] AKT1, HRAS, KRAS, NRAS, PRKD1, RRAS.
SOS1 acts on [activation, same complex, shared input] PIK3CA, PIK3R1.
SOS1 acts on [activation] CREB1, IKZF3, MAP2K1, MAP2K2, MTOR, PRKCD, PRKCZ, SGMS1, SMPD1, UGCG.
SOS1 acts on [catalysis, inhibition, same complex, same reaction, shared input] SHC1.
SOS1 acts on [catalysis] AKT2, AKT3, PRKCE, PRKCG, PRKCI, PRKCQ, PRKD2, PRKD3, RHOB, RHOC.
SOS1 acts on and is acted on by [activation, catalysis, same complex, shared input] BLNK, CD79A, CD79B, MAPK3, SYK.
SOS1 acts on and is acted on by [activation, catalysis] RHOA.
SOS1 acts on and is acted on by [activation, same complex, shared input] MAPK1.
SOS1 acts on and is acted on by [catalysis, same complex, same reaction, shared input] GRB2.
SOS1 acts on and is acted on by [catalysis, same complex, shared input] BTK, GRAP2, IGHD, IGHM, IGHV, IGHV1-2, IGHV1-46, IGHV1-69, IGHV2-5, IGHV2-70, IGHV3-11, IGHV3-13, IGHV3-23, IGHV3-30, IGHV3-33, IGHV3-48, IGHV3-53, IGHV3-7, IGHV3-9, IGHV4-34, IGHV4-39, IGHV4-59, IGHV7-81, IGKC, IGKV1-12, IGKV1-16, IGKV1-17, IGKV1-33, IGKV1-39, IGKV1-5, IGKV1D-12, IGKV1D-16, IGKV2-29, IGKV2-30, IGKV2D-28, IGKV2D-30, IGKV2D-40, IGKV3-11, IGKV3-15, IGKV3-20, IGKV3D-20, IGKV4-1, IGKV5-2, IGLC1, IGLC2, IGLC3, IGLC6, IGLC7, IGLV, IGLV1-40, IGLV1-44, IGLV1-47, IGLV1-51, IGLV2-11, IGLV2-14, IGLV2-23, IGLV2-8, IGLV3-1, IGLV3-19, IGLV3-21, IGLV3-25, IGLV3-27, IGLV6-57, IGLV7-43, ITK, LAT, LCP2, NCK1, PLCG1, PLCG2, SH3KBP1, TEC, VAV1, VAV2, VAV3.
SOS1 acts on and is inhibited (-) by [activation, catalysis, inhibition, same complex, shared input] RASA1.
SOS1 acts on and is inhibited (-) by [activation, inhibition, same complex, shared input] GAB2.
SOS1 acts on and is inhibited (-) by [activation, inhibition] DOK1, DOK2, GRB10, INPP5D.
SOS1 inhibits (-) and is acted on by [activation, inhibition] FOXO1, STAT3.
SOS1 inhibits and is inhibited by (-) [inhibition, shared input] SPRY2.
SOS1 is acted on by [activation, catalysis, same complex, shared input] LYN.
SOS1 is acted on by [activation, catalysis] IGHE, IL6ST.
SOS1 is acted on by [activation, same complex, shared input] BDNF, EGF, EGFR, EPO, EPOR, FRS2, HCK, JAK1, JAK2, KIT, KITLG, NTF4, NTRK2, PDGFRA.
SOS1 is acted on by [activation, same reaction] FLT4, VEGFC, VEGFD.
SOS1 is acted on by [activation] ABL1, CHMP3, FCER1A, FCER1G, HGS, IL6, IL6R, LMO4, MS4A2, PTPN2, TSG101, ZFYVE28.
SOS1 is acted on by [catalysis, same complex, shared input] FYN, IL2RA, IL2RB, IL3RA, IL5RA, LCK.
SOS1 is acted on by [catalysis] B2M, CXCL8, CXCR1, CXCR2, HLA-E, IL10RA, IL11RA, IL12RB1, IL12RB2, IL13RA1, IL13RA2, IL15, IL20RA, IL21, IL23A, IL4R, KLRC2, KLRD1, KLRK1, TREM2, TYROBP, V1-11, V1-13, V1-16, V1-20, V1-3, V1-5, V1-7, V1-9, V2-11, V2-15, V2-17, V2-19, V2-8, V3-2, V3-3, V3-4, V4-1, V4-2, V4-6, V5-1, V5-4, V5-6.
SOS1 is functionally linked, without direction, to [activation, inhibition, same complex, shared input] PTPN11.
SOS1 is functionally linked, without direction, to [same complex, same reaction, shared input] GAB1.
SOS1 is functionally linked, without direction, to [same complex, shared input] ABI1, ALKAL1, ALKAL2, ANGPT1, APBB1IP, AREG, ARTN, BTC, CBL, CDC37, CRKL, CSF1, CSF1R, CSF2, CSF2RA, CSF2RB, ELE1-RET, EPGN, EPS8, ERBB2, ERBB3, ERBB4, EREG, ERLIN2, ESR1, ETV6, FGA, FGB, FGF1, FGF10, FGF16, FGF17, FGF18, FGF19, FGF2, FGF20, FGF22, FGF23, FGF3, FGF4, FGF5, FGF6, FGF7, FGF8, FGF9, FGFR1, FGFR2, FGFR3, FGFR4, FGG, FLT3, FLT3LG, FN1, FRS3, GAB3, GDNF, GFRA1, GFRA2, GFRA3, GFRA4, GOLGB1, HBEGF, HSP90AA1, IGF1, IGF1R, IL2, IL2RG, IL3, IL34, IL5, IRS1, IRS2, ITGA2B, ITGB3, JAK3, KL, KLB, LAT2, LTK, NCAM1, NCK2, NRG1, NRG2, NRG4, NRTN, NTF3, NTRK3, PAK1, PAK2, PDGFA, PDGFB, PDGFRB, PELP1, PIK3CB, PIK3R2, PSPN, PTK2, PTK2B, PTPRA, RACK1, RANBP9, RAP1A, RAP1B, RAPGEF1, RASAL2, RET, ROBO1, SDC2, SHC2, SHC3, SLIT2, SPTA1, SPTAN1, SPTB, SPTBN1, SPTBN2, SPTBN4, SPTBN5, SRC, STAT1, STAT4, STAT5A, STAT5B, STAT6, TEK, TGFA, TLN1, VWF, YES1.
SOS1 is functionally linked, without direction, to [same reaction] RAF1, SOCS3.
SOS1 is functionally linked, without direction, to [shared input] USP6NL.
SOS1 is inhibited by (-) [inhibition, same complex, shared input] HGF, INS, INSR, MET.
SOS1 is inhibited by (-) [inhibition, shared input] RANBP10.
SOS1 is inhibited by (-) [inhibition] MUC20.